Source: MetaCyc pathway diagram

Processes:
1. hydrogencarbonate + a [biotin carboxyl-carrier-protein dimer]-N6-biotinyl-L-lysine + ATP => H+ + ADP + a [carboxyl-carrier protein dimer]-N6-carboxybiotinyl-L-lysine + phosphate
   catalysed by: AccC; acyl CoA carboxylase holoenzyme (acyl CoA carboxylase biotin carboxyl carrier protein subunit, acyl CoA carboxylase carboxyltransferase subunit, acyl CoA carboxylase biotin carboxylase subunit); acetyl-CoA carboxylase 2; biotin carboxylase; acyl CoA carboxylase (AccC, PccB, AccB); acetyl-CoA carboxylase 1; AccC (inhibited by biotin, phosphonoacetate)
2. a [carboxyl-carrier protein dimer]-N6-carboxybiotinyl-L-lysine + acetyl-CoA => malonyl-CoA + a [biotin carboxyl-carrier-protein dimer]-N6-biotinyl-L-lysine
   catalysed by: acetyl-CoA carboxyltransferase (AccD, AccA); acyl CoA carboxylase (AccC, PccB, AccB) (needs or is activated by Mg2+) (inhibited by (R)-methylmalonyl-CoA, succinyl-CoA, coenzyme A, malonyl-CoA); acetyl-CoA carboxylase 1; acetyl-CoA carboxyltransferase (acetyl-CoA carboxyltransferase β subunit, At2g38040); acyl CoA carboxylase holoenzyme (acyl CoA carboxylase biotin carboxyl carrier protein subunit, acyl CoA carboxylase carboxyltransferase subunit, acyl CoA carboxylase biotin carboxylase subunit); acetyl-CoA carboxylase 2; acetyl-CoA carboxyltransferase (AccA, AccD) (inhibited by a pyrrolidine dione, moiramide B, dethiobiotin, an acyl-[acyl-carrier protein]); acetyl-/propionyl-coenzyme A carboxylase (AccA3, AccD6)
3. NADPH + malonyl-CoA + H+ <=> NADP+ + coenzyme A + 3-oxopropanoate
   catalysed by: Mcr (needs or is activated by Ca2+, Fe2+, Mg2+); Mcr (needs or is activated by dithioerythritol, Mg2+) (inhibited by iodoacetamide); malonyl-coenzyme A reductase / succinyl-CoA reductase
4. NADPH + 3-oxopropanoate + H+ => 3-hydroxypropanoate + NADP+
   catalysed by: Mcr; YdfG; NADP-dependent malonate semialdehyde reductase
5. 3-hydroxypropanoate + coenzyme A + ATP => diphosphate + AMP + 3-hydroxypropanoyl-CoA
   catalysed by: 3-hydroxypropionyl-CoA synthetase (AMP-forming); Pcs
6. 3-hydroxypropanoyl-CoA => H2O + acryloyl-CoA
   catalysed by: Pcs; 3-hydroxypropionyl-CoA dehydratase
7. acryloyl-CoA + H+ + NADPH => propanoyl-CoA + NADP+
   catalysed by: Pcs; Acr; YhdH
8. glyoxylate + propanoyl-CoA <=> (2R,3S)-β-methylmalyl-CoA
   catalysed by: β-methylmalyl-CoA lyase / malyl-CoA lyase; L-malyl-CoA/β-methylmalyl-CoA lyase; MclA (needs or is activated by Mg2+); Mcl
9. (2R,3S)-β-methylmalyl-CoA <=> 2-methylfumaryl-CoA + H2O
   catalysed by: Mch
10. 2-methylfumaryl-CoA <=> 3-methylfumaryl-CoA
   catalysed by: Mct
11. 3-methylfumaryl-CoA + H2O => (3S)-citramalyl-CoA
   catalysed by: Meh
12. (3S)-citramalyl-CoA => pyruvate + acetyl-CoA
   catalysed by: MclA; citramalyl-CoA lyase; citramalyl-S-[acp] lyase
13. hydrogencarbonate + H+ <=> CO2 + H2O
   catalysed by: β-carbonic anhydrase; Cab; CynT (needs or is activated by Zn2+) (inhibited by acetazolamide, cyanate); carbonate dehydratase [chloroplast]; CA-I [extracellular region]

This is the pathway glyoxylate assimilation

Identifier: PWY-5744
